A drug

Properties:
- Formula: C14H14ClN3O3S
- Exact mass: 339.0444
- Mol weight: 339.80

Efficacy:
- Antihypertensive, Diuretic

This drug is Metipamide.
KEGG drug D08208
Also called: Hypotylin (TN)

Cross-references:
- CAS: 85683-41-6
- PubChem: 96024896
- LigandBox: D08208
